MNXR197549: 2-amino-4-hydroxy-6-(erythro-1,2,3-trihydroxypropyl) dihydropteridine triphosphate lyase

Reaction: 7,8-Dihydroneopterin 3'-triphosphate = 2 H(+) + triphosphate + 6-pyruvoyl-5,6,7,8-tetrahydropterin
Mass and charge balanced.
Compounds:
- 7,8-Dihydroneopterin 3'-triphosphate (MNXM1369356; seedM:cpd02978), C9H13N5O13P3, charge -3, SMILES NC1=NC(=O)C2=C(NCC(C(=O)[C@H](O)COP(=O)([O-])OP(=O)([O-])OP(=O)([O-])O)N2)N1
- H(+) (MNXM1; mnx:PROTON), H, charge 1, SMILES [H+]
- triphosphate (MNXM332; chebi:18036), O10P3, charge -5, SMILES O=P([O-])([O-])OP(=O)([O-])OP(=O)([O-])[O-]
- 6-pyruvoyl-5,6,7,8-tetrahydropterin (MNXM722720; chebi:136564), C9H11N5O3, charge 0, SMILES CC(=O)C(=O)[C@H]1CNC2=C(N1)C(=O)NC(N)=N2
EC numbers: 4.2.3.12 (6-pyruvoyltetrahydropterin synthase)

The same reaction in each source database:
- ModelSEED rxn02986 (2-amino-4-hydroxy-6-(erythro-1,2,3-trihydroxypropyl) dihydropteridine triphosphate lyase; 2-Amino-4-hydroxy-6-(erythro-1,2,3-trihydroxypropyl); 2-amino-4-oxo-6-[(1S,2R)-1,2-dihydroxy-3-triphosphooxypropyl]-7,8-dihydroxypteridine triphosphate lyase; 6-[(1S,2R)-1,2-dihydroxy-3-triphosphooxypropyl]-7,8-dihydropterin triphosphate-lyase (6-pyruvoyl-5,6,7,8-tetrahydropterin-forming); 6-pyruvoyltetrahydropterin synthase; 7,8-dihydroneopterin 3'-triphosphate triphosphate-lyase (6-pyruvoyl-5,6,7,8-tetrahydropterin-forming); R04286; dihydropteridine triphosphate lyase): 7,8-Dihydroneopterin 3'-triphosphate = Triphosphate + 6-Pyruvoyltetrahydropterin
